ABCC5 (HGNC:56)
Organism: Homo sapiens
Type: Gene Ontology causal activity model
Gene products: ABCC5

Activities:
1. activity of ABCC5 [mutant phenotype: PMID 15345330]
   is causally upstream of or within, positive effect (+) hyaluronan biosynthetic process [mutant phenotype: PMID 15345330]
2. ABC-type transporter activity, enabled by ABCC5 [mutant phenotype: PMID 15345330]
Other statements:
- ABCC5 (located in plasma membrane) [mutant phenotype: PMID 15345330]